A KEGG ortholog group

Pathways:
  NOD-like receptor signaling pathway (map04621)

Name of this ortholog: guanylate-binding protein 5
KEGG ortholog K20898
Symbol: GBP5

Genes in model organisms:
  Homo sapiens (human): GBP5
  Mus musculus (house mouse): Gbp5
  Rattus norvegicus (rat): Gbp5

References:
  Fellenberg F et al. GBP-5 splicing variants: New guanylate-binding proteins with tumor-associated expression and antigenicity. J Invest Dermatol 122:1510-7 (2004) doi:10.1111/j.0022-202X.2004.22613.x
